Compound: Insulin
KEGG compound C00723

Properties
Sequence: (A chain) Gly Ile Val Glu Gln Cys Cys Thr Ser Ile Cys Ser Leu Tyr Gln Leu Glu Asn Tyr Cys Asn (Disulfide bridge: 6-11) (B chain) Phe Val Asn Gln His Leu Cys Gly Ser His Leu Val Glu Ala Leu Tyr Leu Val Cys Gly Glu Arg Gly Phe Phe Tyr Thr Pro Lys Thr (Disulfide bridge: A7-B7; A20-B19)
Type: Peptide
Organism: Homo sapiens

Reactions
Insulin + 2 Glutathione <=> Reduced insulin + Glutathione disulfide (R02824, EC 1.8.4.2)

Classification
Compounds with biological roles > Hormones and transmitters > Peptide hormones > Insulin
Bioactive peptides > Pancreatic peptides > Insulin / C-peptide

Comment
Same as: D00085

Cross-references
CAS: 9004-10-8
PubChem: 3989
NIKKAJI: J2.730.443E
